Glycine dehydrogenase [decarboxylating], mitochondrial (Glycine decarboxylase, Gldc, UniProt D4A5Q9)

Organism: not recorded
Copies in the complex: 2

Reactions catalysed
Glycine + (R)-lipoic acid => 8-[(Aminomethyl)sulfanyl]-6-sulfanyloctanoic acid + Carbon dioxide